C8x-C8y:*-O5x:N4x+N5x-N4x+N4x; C8x-C8y:*-O5x:N4x+N5x-N4x+N4x; N5x-N4x:*-*:C8x+C8y-C8y+C8y; N5x-N4x:*-*:C8x+C8y-C8y+C8y
KEGG reaction class RC02199 (atom-type changes at the reaction centre, the different atoms and the matched atoms)

Substrate-product pairs:
- 6-Mercaptopurine / 6-Thiourate

Reactions:
- 6-Mercaptopurine + 2 H2O + 2 Oxygen <=> 6-Thiourate + 2 Hydrogen peroxide (R08235)

Pathways:
- Drug metabolism - other enzymes (rn00983)

Orthologs:
- xanthine dehydrogenase/oxidase [EC:1.17.1.4 1.17.3.2] (K00106)
